Organism: Homo sapiens

Subunits:
B-cell lymphoma 6 protein (BCL6, UniProt P41182). Transcriptional repressor mainly required for germinal center (GC) formation and antibody affinity maturation which has different mechanisms of action specific to the lineage and biological functions. Forms complexes with different corepressors and histone deacetylases to repress the transcriptional expression of different subsets of target genes. Represses its target genes by binding directly to the DNA sequence 5'-TTCCTAGAA-3' (BCL6-binding site) or indirectly by repressing the transcriptional activity of transcription factors. In GC B-cells, represses genes that function in differentiation, inflammation, apoptosis and cell cycle control, also autoregulates its transcriptional expression and up-regulates, indirectly, the expression of some genes important for GC reactions, such as AICDA, through the repression of microRNAs expression, like miR155. An important function is to allow GC B-cells to proliferate very rapidly in response to T-cell dependent antigens and tolerate the physiological DNA breaks required for immunglobulin class switch recombination and somatic hypermutation without inducing a p53/TP53-dependent apoptotic response. In follicular helper CD4(+) T-cells (T(FH) cells), promotes the expression of T(FH)-related genes but inhibits the differentiation of T(H)1, T(H)2 and T(H)17 cells. Also required for the establishment and maintenance of immunological memory for both T- and B-cells. Suppresses macrophage proliferation through competition with STAT5 for STAT-binding motifs binding on certain target genes, such as CCL2 and CCND2. In response to genotoxic stress, controls cell cycle arrest in GC B-cells in both p53/TP53-dependedent and -independent manners. Besides, also controls neurogenesis through the alteration of the composition of NOTCH-dependent transcriptional complexes at selective NOTCH targets, such as HES5, including the recruitment of the deacetylase SIRT1 and resulting in an epigenetic silencing leading to neuronal differentiation.
Histone deacetylase 5 (HDAC5, UniProt Q9UQL6), EC 3.5.1.98. Responsible for the deacetylation of lysine residues on the N-terminal part of the core histones (H2A, H2B, H3 and H4). Histone deacetylation gives a tag for epigenetic repression and plays an important role in transcriptional regulation, cell cycle progression and developmental events. Histone deacetylases act via the formation of large multiprotein complexes. Involved in muscle maturation by repressing transcription of myocyte enhancer MEF2C. During muscle differentiation, it shuttles into the cytoplasm, allowing the expression of myocyte enhancer factors

Enzyme or complex: BCL6-HDAC5 complex